MNXR138559: Lipase

Reaction: Diglyceride (MNXM162267) + R total 3 position (MNXM739623) = Triglyceride (MNXM732997) + H2O (WATER)
Not balanced or not checked.
Compounds:
- Diglyceride (MNXM162267; biggM:dag_cho)
- R total 3 position (MNXM739623; biggM:Rtotal3)
- Triglyceride (MNXM732997; biggM:tag_cho), C6H5O6*3, charge 0, SMILES [*]C(=O)OCC(COC([*])=O)OC([*])=O
- H2O (WATER; mnx:WATER), H2O, charge 0, SMILES [H]O[H]

The same reaction in each source database:
- BiGG LPS_cho (Lipase): H+ + R total 3 position + Diglyceride = H2O H2O + Triglyceride
- BiGG LPSe_cho (Lipase): H+ + R total 3 position + Diglyceride = H2O H2O + Triglyceride
